Collagen Deposition leads to Lung fibrosis
Key event relationship 1359, AOP-Wiki
Upstream event: Collagen Deposition
Downstream event: Lung fibrosis

Part of:
- Peroxisome proliferator-activated receptors γ inactivation leading to lung fibrosis (AOP 206)